BACH1: pathway-derived functional interactions
Reactome functional interaction network. Organism: Homo sapiens.

- BACH1 acts on [catalysis, shared input] RPS27A, UBA52, UBB, UBC.
- BACH1 is acted on by [activation, same complex, shared input] MAFK.
- BACH1 is functionally linked, without direction, to [same complex, shared input] CUL1, FBXL17, RBX1, SKP1, SKP2, XPO1.